Regulator: HGF
Type: protein
Organism: Homo sapiens
Identifier: P14210
Protein name: Hepatocyte growth factor

Targets:
- HGF up-regulates the activity of MET by binding. PMID 33905375, PMID 37450419
- HGF up-regulates MET by binding. PMID 8380735